PIGQ (Homo sapiens): relations recorded in KEGG
The pairs below are inferred automatically from reactions and complexes. Any citations are for those, not for the pair itself.

PIGQ catalyses a step that follows the step catalysed by B3GLCT; B4GALT5; ENTPD3; EXTL3; GBGT1; GCNT3; GCNT4; GXYLT1; GYS2; LFNG; MBOAT7 [PMID 8900170, 9463366, 10944123, 16162815, 18094042, 18772128]; MGAT5B; OGT; PLOD3; PNPT1; POGLUT1; POMGNT1.
PIGQ catalyses a step that precedes the step catalysed by AK3; B3GLCT; ENTPD3; ENTPD5; EXTL3; GBGT1; GCNT3; GCNT4; GXYLT1; LFNG; MGAT5B; OGT; PLOD3; PNPT1; POGLUT1; POMGNT1.